Pathway figure: Purine salvage and de novo purine biosynthesis (DNPB)
Paper: Human de novo Purine Biosynthesis. Vidhi Pareek, et al. Crit Rev Biochem Mol Biol. ;56(1):1-16. PMC7869020, F1
Candidate Homo sapiens genes, from OCR of the figure and alias matching: PAICS, AIR, ADSL, GMPS, PFAS, PPAT, APRT
Candidate Mus musculus genes, from OCR of the figure and alias matching: Paics, oh, Och, Hc6, Adsl, Gmps, Pfas, thf, Atic, Gart, Ppat, H20, Aprt, Gars1

Caption: (A) Purines are regenerated either by salvage from the bases hypoxanthine, guanine, and adenine; or synthesized de novo from PRPP, utilizing building block substrates generated by other metabolic processes. Glucose metabolism generates- 1) Glucose-6-phosphate (G6P) that can generate PRPP via the pentose phosphate pathway (PPP); 2) 3-phosphoglycerate (3PG) that can generate Ser via the serine biosynthesis pathway; and 3) pyruvate that fuels the TCA cycle inside mitochondria, which in turn maintains a stable supply of aspartic acid. Conversion of Ser to Gly and formate is carried out inside mitochondria and requires the involvement of one carbon metabolism enzymes. Enzyme names are represented in italicized letters. (B) Schematic shows the step by step conversion of PRPP to AMP and GMP constituting the DNPB pathway. A cascade of 10 reactions catalyzed by the six DNPB enzymes produces IMP, which is either converted to AMP or GMP in two additional each way. It is an energy intensive pathway that requires three amino acids- Gly, Asp, Gln- and the cofactor N10-formyl tetrahydrofolate (N10- formyl THF). All the purine intermediate and enzyme acronym expansions are defined in the text.
